Source: MetaCyc pathway diagram

Processes:
1. H+ + an L-glutamyl-[tRNAGlu] + NADPH => (S)-4-amino-5-oxopentanoate + a tRNAglu + NADP+
   catalysed by: HEMA2; GluTR; HemA
2. glu + a tRNAglu + ATP => an L-glutamyl-[tRNAGlu] + diphosphate + AMP
   catalysed by: GltX; GltX (needs or is activated by Zn2+, Mg2+) (inhibited by 5'-O-[N-(L-glutamyl)-sulfamoyl] adenosine, glutamyl-β-ketophosphonate-adenosine)
3. (S)-4-amino-5-oxopentanoate => 5-aminolevulinate
   catalysed by: GSA-AM; HemL (needs or is activated by PLP) (inhibited by gabaculine, carboxymethoxylamine); HemL
4. 4 porphobilinogen + H2O => 4 ammonium + preuroporphyrinogen
   catalysed by: porphobilinogen deaminase [chloroplast] (needs or is activated by dipyrromethane [chloroplast]) (inhibited by ammonia [chloroplast], Na+ [chloroplast], 2-bromoporphobilinogen [chloroplast], Zn2+ [chloroplast], Hg2+ [chloroplast], Cd2+ [chloroplast], Ag+ [chloroplast], Co2+ [chloroplast], K+ [chloroplast], hydroxylamine [chloroplast]); HemC (needs or is activated by dipyrromethane) (inhibited by PLP, sodium tetrahydridoborate); HemC (inhibited by I2, p-chloromercuribenzoate, Hg2+, N-ethylmaleimide); HMBS
5. preuroporphyrinogen => uroporphyrinogen-III + H2O
   catalysed by: uroporphyrinogen III synthase [chloroplast]; uroporphyrinogen III synthase; HemD; UROS; uroporphyrinogen III cosynthetase (inhibited by sodium chloride, sodium sulfate, Mg2+, ammonium chloride, potassium chloride)
6. 2 5-aminolevulinate => 2 H2O + H+ + porphobilinogen
   catalysed by: HemB (needs or is activated by K+, Li+, Rb+, ammonium) (inhibited by p-chloromercuribenzoate, pyridoxal, Mn2+, PLP, Mg2+, heme b, pyridoxamine, hydrogen cyanide, protoporphyrin IX); ALADH; HemB (needs or is activated by Zn2+) (inhibited by o-phenanthroline, Mg2+); HemB

This is the pathway tetrapyrrole biosynthesis I (from glutamate)

Identifier: PWY-5188
